Regulated entity: GPAA1
Type: protein
Organism: Homo sapiens
Identifier: O43292
Protein name: GPI-anchor transamidase component GPAA1

Curated causal relations that act on it:
1. PIGS (GPI-anchor transamidase component PIGS) up-regulates the activity of GPAA1 by binding.
  Evidence (PMID 11483512; Mus musculus): To determine roles for PIG-S and PIG-T, we disrupted these genes in mouse F9 cells by homologous recombination. PIG-S and PIG-T knockout cells were defective in transfer of GPI to proteins, particularly in formation of the carbonyl intermediates. We also demonstrate that PIG-S and PIG-T form a protein complex with GAA1 and GPI8, and that PIG-T maintains the complex by stabilizing the expression of GAA1 and GPI8.